Ligand: MP-A08
Type: synthetic organic

Targets:
- sphingosine kinase 1 [SPHK1] (inhibitor, inhibition; pIC50 4.6; human; PMID 25788259)
- sphingosine kinase 2 [SPHK2] (inhibitor, inhibition; pKi 5.2; human; PMID 25788259)